HCV NS3/4A protease inhibitor
KEGG drug group DG02001

Class
* Antiviral
* DG03198  Anti-HCV agent

Members
* D09012  Telaprevir (JAN/USAN/INN)
* D08876  Boceprevir (INN/USAN)
* D10462  Faldaprevir sodium (JAN/USAN)
* Simeprevir
* D10081  Simeprevir (JAN/USAN)
* D10469  Simeprevir sodium (JAN)
* D10093  Asunaprevir (JAN/USAN)
* Grazoprevir
* D11565  Grazoprevir (USAN/INN)
* D10639  Grazoprevir (USAN); Grazoprevir hydrate (JAN)
* D09644  Narlaprevir (USAN/INN)
* Danoprevir
* D09884  Danoprevir (USAN/INN)
* D09885  Danoprevir sodium (USAN)
* Deldeprevir
* D10393  Deldeprevir (USAN/INN)
* D10394  Deldeprevir sodium (USAN)
* Paritaprevir
* D10580  Paritaprevir (USAN/INN)
* D10597  Paritaprevir hydrate (JAN)
* Glecaprevir
* D10814  Glecaprevir (USAN/INN)
* D10815  Glecaprevir hydrate (JAN)
* D03501  Ciluprevir (USAN/INN)
* D09987  Vaniprevir (JAN/USAN/INN)
* D10166  Sovaprevir (USAN)
* D10408  Vedroprevir (USAN/INN)
* D10899  Voxilaprevir (USAN/INN)
